Curated chemical-gene interactions, Comparative Toxicogenomics Database
Organism: Oryzias latipes

The compound results in increased expression of mRNA:
- AARS2, ABCA7, ABHD10B, ACACA, ACADM, ACO1, ACTL6A, ADAM9, ADCY7, ADIPOR1A, ADOA, AK2, AKAP1B, AKAP9, AKT2, AMH, ANKRD22, ANKRD44, ANP32E, ANXA1A, APC, ARAF, ARID4A, ARL4C, ARMC1, ASH2L, ATF6, ATG16L2, ATG3, ATXN7, B3GNT5, BAHD1, BANF1, BATF, BCL2L1, BCL6AA, BICRA, BICRAL, BIRC6, BLCAP, BMAL1A, BNIP4, BRAF, BTAF1, CANX, CARM1, CASP3, CASP9, CAV1, CBL, CCNG2, CD74A, CD99, CDC42SE2, CDK8, CELF5A, CENPE, CEP152, CEP192, CHIC2, CHMP1A, CLIC4, CLU, CNOT6L, COL1A1B, COL1A2, COLEC12, COQ10B, CRK, CRLF3, CSNK1A1, CTCF, CTNNB1, CUL4B, DAP, DAPK1, DAXX, DCN, DCP2, DEPDC5, DFFA, DHX9, DMTF1, DNAJA1, DNAJC15, DNAJC3A, DOCK11, DUSP6, E2F5, EDNRAA, EHMT1B, EI24, EIF2AK3, ELK1, ERCC6L, EXD2, FAM110B, FAM117A, FAM118B, FANCD2, FIGLA, FOXL2A, GCAT, GNG12A, GPD1, GPNMB, GPR34B, GPX4A, GSNA, HDAC4, HECA, HECTD1, HSD17B1, HSPA5, HYKK.2, IGF2B, IL12RB1, IL17RD, INSRA, IREB2, ITGB4, JMJD6, JUN, KCNJ2A, KDM2BB, KDM4B, KHDRBS1A, KHSRP, KLF9, KLHL15, KMT2D, KMT2E, KNL1, KPNB3, LAMP1A, LAMP2, LAMTOR1, LAMTOR3, LARP1, LETM1, LHCGR, LMNA, LRP2A, LRRK2, MADD, MAL2, MAP3K21, MAPK1, MAPK8A, MAPK9 (PMID 37581432)
- MAST3B, MAX, MBP, ME2, MERTKA, METTL9, MEX3D, MFFA, MFNG, MFSD2AB, MIGA1, MIOS, MLLT1A, MMP9, MNTA, MPC1, MRPL13, MSL1B, MTOR, MTUS1A, MTX3, MYCA, NAV1B, NCSTN, NDE1, NDFIP1, NF1A, NLK2, NPL, NRBF2B, OGDHB, ORMDL3, PAK2B, PARP10, PATL1, PCF11, PER2, PERP, PHF19, PIAS4A, PIK3CG, PIK3R4, PKN2A, PLA2G4C, PLK4, POFUT4, PPP1R11, PPP3R1, PRELID3B, PSEN1, PSEN2, PTENA, PTK2, PTPN11A, PYGL, RAB11FIP4B, RAB11FIP5B, RAD51C, RAPGEF1, RASA1A, RASGRP2, RBM15B, RBM38, RBPJB, RCBTB1, RCC1L, RCCD1, RHOUA, RIPOR1, RPS3, S100A11, SAMD4A, SETD1BA, SETD5, SGPP1B, SH3RF1, SKILA, SLC25A28, SMCR8A, SMG1, SOX4B, SP1, SPARC, SPHK1, SPRY2, SPTAN1, SREBF1, STEAP4, STK26, STYK1, SUFU, SUZ12B, SYT11, TAB2, TAB3, TCF7L1B, TCN2, TGFB1A, TGFB3, TGFBI, TIMP2A, TM7SF3, TMEM129, TMEM165, TMEM259, TMEM71, TRAK2, TRIM8B, TSC1B, TSC2, TUT7, TXNIPA, USP39, VAMP8, VDAC2, VDAC3, VPS28, VPS4B, VTG3, WAPLA, WDR32, WNT6B, WRAP73, YEATS2, ZBTB1, ZBTB40, ZMIZ2, ZNF365 (PMID 37581432)
- ACSBG2, ADAMTS12, ADAMTS15A, ADCY5, ADGRB3, ALPL, ANGPT4, ANGPTL1B, ANTXR1, APCDD1L, ARSJ, ATP2A1, AXL, BOC, BRINP2, BTBD11B, CACHD1, CALCR, CAPN9, CASKIN2, CCKBRA, CDH11, CDON, CHRD, CLTCL1, CLUHA, CNPY2, COL12A1A, COL12A1B, COL4A1, COL5A1, COL6A2, COL6A3, COL8A2, CPXM2, CRB2B, CREB5B, CROCC2, CSPG4, CYP11B, DCHS1B, DDR2L, DHTKD1, DHX38, DIP2A, DIP2C, DISP1, DLX4B, DMGDH, DNMT3BB.1, DSE, ELA3L, ELNA, EMILIN1A, ENC1, EPHA3, EPHA4L, EPHA8, EPHB3, ERO1B, ERP27, ESR2A, ESR2B, F13A1B, FAS, FAT4, FBN3, FKBP9, FLRT2, FN1A, FNDC3BA, FREM1B, FTR82, G3BP1, GATM, GDF5, GPAM, GPRC5C, GREB1L, GRIK1A, HDAC7A, HIC1, HPDB, HSD3B1, HSPG2, IARS1, INHBB, ITGA1, ITGA5, JAG1B, KCNJ9, KCNK2, KLHL4, LAMA4, LAMC1, LARS1B, LCP1, LEAP2, LHX9, LOXL2B, LRP6, LRRC32, LTBP2, MEGF10, MEGF6B, MMP15A, MMP2, MN1B, MRC2, MTCL2, MYBPC1, MYH9, MYOF, MYRF, NCAM1A, NDNF, NIBAN2A, NID1A, NID2A, NPR2, NPR3, NR5A1, NRP1A, NRP2A, ODC1, OPN4XA, PBX3B, PCDH10A, PCDH19, PCSK2, PDGFRA, PDZD8, PIEZO2, PLEKHO1A, PLOD2, PODXL, POGLUT3, POSTN, PPM1E, PREP, PRICKLE1A, PSKH1, PTK7B, PTPRNA, PXDN, QSOX2, RBPJL, RHBG, RHCGA, RHPN2 (PMID 32622090)
- ROR1, RORCB, RSPO3, S100P, S1PR5B, SCUBE1, SCUBE3, SEMA3D, SEMA3FA, SEMA5A, SEMA5BA, SEMA6BB, SERPINH1B, SLC16A6B, SLC1A2B, SLC22A7A, SLC23A2, SLC43A1B, SLC6A4A, SLIT3, SNCA, SNED1, SOX3, SOX6, SST1.2, STAR, TBR1B, TGM1L1, THBS2A, THBS4B, TLL1, TLN1, TLN2B, TLR18, TMPRSS4A, TRPM5, TTYH3B, VIT, WNT7AA, WT1B, ZFPM1 (PMID 32622090)
- A2M, ANXA10, APOA1, ATP5PO, C4B, C9, CAT, CBLNL, CCNG1, CFB, CFH, CFP, CHAC1, CHI, CML, COX1, COX2, COX3, CYP1A, CYTB, DLC1, EPD, ERMAP, F5, FABP10A, FGG, GBRAP, GST, HAMP, HIVEP3, IGF1, ITIH3, ITIH4, ND4, NDUFA4B, NITR6, NME4, ORLA-B2M, ORLA-UAA, RL17, SERPINA1, SERPINA1L, SERPINA7, SERPINF2, TAGLN2, TBT-BP1, TF, TUSC3, UBA52, UCP1, UPP2, UQCRB, ZFP36L1B (PMID 27104808)
- DNMT3BA, FSHB, GNRH2, GNRH-R2, KISS1, KISS1RA, KISS1RB, KISS2 (PMID 32940650)
- ESR1, VTG1, VTG2 (PMID 15820104)
- CYP19A1, TP53 (PMID 14595849)
- 1-SF (PMID 12359393)
- CYP19A1A (PMID 32020657)
- CYP19B (PMID 24992288)
- OL-VIT1 (PMID 16323805)
- SCD (PMID 36174697)
- VTG6 (PMID 26086576)

The compound results in decreased expression of mRNA:
- ABCB4, ABCB9, ABCC12, ACE, ACER1, ACMSD, ACY1, ADGRG7.1, AGR2, AK7B, ALDH8A1, ALPI.2, AMN, ANKS4B, ANXA2, APOA2, APOA4A, APOEA, AQP7, ARG1, BAIAP2L1A, BCO1L, BCO2L, BMP16, C1H4ORF33, C3H15ORF48, CA7, CABP2B, CALCA, CALML4A, CCDC112, CCL25A, CDH17, CDHR2, CDHR5B, CDX1A, CDX1B, CERS3B, CFAP53, CFAP58, CFAP99, CFBL, CHIA.1, CHS1, CIDEC, CKMT1, CLDN15LA, CLDN2, CLRN3, CLTRN, CNDP1, CNTD1, CPVL, CRACDLA, CREB3L3A, CSPP1, CTSA, CTSH, CTSZ, CUBN, CUZD1.2, CYP2P3, CYP3A, DDC, DNAJC22, DPEP1, DRC1, DRC4, ENPEP, EPS8L3A, EZRA, FA2H, FAAH, FABP10A, FABP6, FAM163AB, FGA, FGB, FOXQ1A, FUOM, FUT4, FUT9B, GALCB, GATD3L, GBA1, GCKR, GDA, GFPT2, GLB1, GUCY2CA, HABP2, HAMP, HEBP2, HEXB, HNF1BA, HNF4A, HNF4G, HOXC12A, HOXC13A, HPXA, HSH2D, IGSF9, IL20RA, IL22RA2, INSL5A, IYD, KLB, KLF5L, LDLRAD2, LGALS2B, LRRC66, LYZ, MAFA, MAFBB, MAMDC4, MELTF, MEP1A.1, MFSD12, MKNK2B, MMP13B, MSRB2, MTTP, MXD1, NAALADL1, NAGA, NEU1, NGEF, NIPSNAP1, NPL, NR1D4A, NR1H4, NR4A1, NSG2, OGAL, PCYT1BB, PDK2A, PDLIM2, PDZK1, PLBD1A, PLLP, PNP6, PRLRA, PTCHD3A, PTK6B, RBPMS2A, RHO, RSPH1, RSPH3, SAGA, SCPEP1 (PMID 32622090)
- SDSL, SGK2A, SGK2B, SI, SLC12A1, SLC13A2, SLC13A3, SLC13A5B, SLC15A2, SLC16A7, SLC1A1, SLC22A13B, SLC22A6L, SLC25A34, SLC25A48, SLC26A1, SLC34A2B, SLC35F6, SLC38A9, SLC3A1, SLC44A4, SLC5A9, SLC6A20, SLC7A7, SLC7A9, SNX10B, SPAG8, SPDEF, SPNS3, SPTLC3, ST14B, STK39, TCN2, TECTB, TFEB, TFPIA, TIMD4, TM6SF2A, TMC4, TMC5, TMIGD1, TMLHE, TP53INP1, TRPM4A, UGT5G1, UNC93A, USH1C, VILL, VSIG8B, VWA11, XDH, XKR9 (PMID 32622090)
- ADORA2AA, APOBA, CACNG5, CLSTN2, CTNND1, CYP17, DHH, DNMT3BA, EDN3, FAM219AB, FGF11A, FOXO1A, GABRA5, GPC6B, GRIN2B, HIPK2, KIF5AB, LAMA2, LRP8, MYO6A, NFATC1, POMC, PRKCEA, RAPGEF4A, RELN, RNF220A, RSPO3, SHBG, SLC1A3, SRC, TSHR, VLDLR, VSNL1A, WNK2, XIAP (PMID 37581432)
- AR-ALPHA, CYP11A, CYP11B, CYP19B (PMID 24849714)
- GNRH1, GNRH2, GNRH3 (PMID 22497783)
- CFTR, SLC12A2 (PMID 31048106)
- CPT2, PPARA (PMID 36174697)
- FSHR, GNRH-R1 (PMID 32940650)
- GSDF (PMID 32020657)

The compound affects the expression of mRNA:
- ADA, ANKHA, HRASA (PMID 37581432)
- ATP1A3A (PMID 31048106)
- DNMT1 (PMID 32940650)

The compound metabolite results in increased expression of mRNA:
- ESR1, VTG1, VTG2 (PMID 15820104)

The compound results in increased expression of protein:
- FAS (PMID 36174697)
- VTG1 (PMID 34725835)

The compound metabolite results in increased activity of protein:
- ESR1 (PMID 17031755)

The compound results in increased activity of protein:
- ESR1 (PMID 24689804)

Interactions in context:
- the compound inhibits the reaction [11-ketotestosterone results in increased expression of AR mRNA] (PMID 34725835)

Effects on cell and tissue processes:
- the compound results in increased adipose tissue development, in Adipose Tissue (PMID 37581432)
- the compound affects amine metabolic process, in Ovary (PMID 37581432)
- [the compound affects amine metabolic process] which results in decreased abundance of 2,4-diamino-6-nitrotoluene, in Ovary (PMID 37581432)
- [the compound affects amine metabolic process] which results in decreased abundance of phytosphingosine, in Ovary (PMID 37581432)
- the compound affects amino acid metabolic process, in Ovary (PMID 37581432)
- [the compound affects amino acid metabolic process] which results in decreased abundance of 1-methylhistidine, in Ovary (PMID 37581432)
- [the compound affects amino acid metabolic process] which results in decreased abundance of Aspartic Acid, in Ovary (PMID 37581432)
- [the compound affects amino acid metabolic process] which results in decreased abundance of Glutamic Acid, in Ovary (PMID 37581432)
- [the compound affects amino acid metabolic process] which results in decreased abundance of N-epsilon-acetyllysine, in Ovary (PMID 37581432)
- [the compound affects amino acid metabolic process] which results in decreased abundance of Phosphocreatine, in Ovary (PMID 37581432)
- [the compound affects amino acid metabolic process] which results in increased abundance of allysine, in Ovary (PMID 37581432)
- [the compound affects amino acid metabolic process] which results in increased abundance of Histidine, in Ovary (PMID 37581432)
- [the compound affects amino acid metabolic process] which results in increased abundance of N,N-dimethylarginine, in Ovary (PMID 37581432)
- [the compound affects amino acid metabolic process] which results in increased abundance of Ornithine, in Ovary (PMID 37581432)
- [the compound affects amino acid metabolic process] which results in increased abundance of Tryptophan, in Ovary (PMID 37581432)
- [the compound affects amino acid metabolic process] which results in increased abundance of Valine, in Ovary (PMID 37581432)
- the compound results in increased apoptotic process, in Hepatocytes (PMID 36174697)
- the compound affects blood circulation, in Embryonic Structures, Blood (PMID 24992288)
- the compound affects carboxylic acid metabolic process, in Ovary (PMID 37581432)
- [the compound affects carboxylic acid metabolic process] which results in decreased abundance of 3-oxoadipic acid, in Ovary (PMID 37581432)
- [the compound affects carboxylic acid metabolic process] which results in increased abundance of 3-dehydroquinic acid, in Ovary (PMID 37581432)
- the compound affects carnitine metabolic process, in Ovary (PMID 37581432)
- [the compound affects carnitine metabolic process] which results in decreased abundance of Palmitoylcarnitine, in Ovary (PMID 37581432)
- the compound results in increased collagen fibril organization, in Liver (PMID 36174697)
- the compound affects cytosine metabolic process, in Ovary (PMID 37581432)
- [the compound affects cytosine metabolic process] which results in decreased abundance of Cytosine, in Ovary (PMID 37581432)
- the compound affects developmental growth (PMID 32020657)
- the compound results in increased DNA methylation, in Brain (PMID 32940650)
- [the compound results in increased DNA methylation] which results in increased abundance of 5-Methylcytosine, in Brain (PMID 32940650)
- the compound affects fertilization (PMID 32940650)
- the compound results in decreased fertilization, in Ovum (PMID 37581432)
- the compound affects glucosylceramide metabolic process, in Ovary (PMID 37581432)
- [the compound affects glucosylceramide metabolic process] which results in increased abundance of Glucosylceramides, in Ovary (PMID 37581432)
- the compound affects hatching, in Ovum (PMID 24849714)
- the compound results in decreased hatching, in Ovum (PMID 24849714)
- the compound affects hypoxanthine metabolic process, in Ovary (PMID 37581432)
- [the compound affects hypoxanthine metabolic process] which results in decreased abundance of Hypoxanthine, in Ovary (PMID 37581432)
- the compound results in increased lipid droplet formation, in Liver (PMID 36174697, 37581432)
- the compound affects nicotinamide metabolic process, in Ovary (PMID 37581432)
- [the compound affects nicotinamide metabolic process] which results in decreased abundance of Niacinamide, in Ovary (PMID 37581432)
- [the compound affects nicotinamide metabolic process] which results in increased abundance of Niacin, in Ovary (PMID 37581432)
- [the compound affects ovarian follicle development] which results in decreased oogenesis, in Ovarian Follicle (PMID 37581432)
- the compound results in decreased oogenesis, in Ovarian Follicle (PMID 37581432)
- the compound affects ovarian follicle development, in Ovarian Follicle (PMID 37581432)
- the compound results in decreased oviposition, in Ovum (PMID 34725835)
- [the compound affects the susceptibility to Testosterone] which results in increased positive regulation of intracellular estrogen receptor signaling pathway, in Tissues (PMID 28728110)
- the compound results in increased positive regulation of intracellular estrogen receptor signaling pathway, in Tissues (PMID 28728110)
- the compound affects purine nucleoside metabolic process, in Ovary (PMID 37581432)
- [the compound affects purine nucleoside metabolic process] which results in increased abundance of Inosine, in Ovary (PMID 37581432)
- the compound affects purine nucleotide metabolic process, in Ovary (PMID 37581432)
- [the compound affects purine nucleotide metabolic process] which results in increased abundance of Guanosine, in Ovary (PMID 37581432)
- the compound affects pyrimidine nucleotide metabolic process, in Ovary (PMID 37581432)
- [the compound affects pyrimidine nucleotide metabolic process] which results in increased abundance of Uridine Diphosphate, in Ovary (PMID 37581432)
- [the compound affects pyrimidine nucleotide metabolic process] which results in increased abundance of Uridine Monophosphate, in Ovary (PMID 37581432)
- the compound affects regulation of gonad development (PMID 32020657)
- the compound results in decreased reproduction, in Gonads (PMID 37581432)
- the compound affects serotonin metabolic process, in Ovary (PMID 37581432)
- [the compound affects serotonin metabolic process] which results in decreased abundance of N-acetylserotonin, in Ovary (PMID 37581432)
- the compound affects taurine metabolic process, in Ovary (PMID 37581432)
- [the compound affects taurine metabolic process] which results in increased abundance of Taurodeoxycholic Acid, in Ovary (PMID 37581432)
- the compound affects tricarboxylic acid metabolic process, in Ovary (PMID 37581432)
- [the compound affects tricarboxylic acid metabolic process] which results in increased abundance of 2-methylcitric acid, in Ovary (PMID 37581432)
- the compound affects uracil metabolic process, in Ovary (PMID 37581432)
- [the compound affects uracil metabolic process] which results in decreased abundance of Uracil, in Ovary (PMID 37581432)
- the compound affects uridine metabolic process, in Ovary (PMID 37581432)
- [the compound affects uridine metabolic process] which results in increased abundance of Uridine, in Ovary (PMID 37581432)
- the compound affects vitamin A metabolic process, in Ovary (PMID 37581432)
- [the compound affects vitamin A metabolic process] which results in increased abundance of Tretinoin, in Ovary (PMID 37581432)
- the compound affects vitamin K metabolic process, in Ovary (PMID 37581432)
- [the compound affects vitamin K metabolic process] which results in decreased abundance of vitamin K1 oxide, in Ovary (PMID 37581432)
- the compound affects xanthine metabolic process, in Ovary (PMID 37581432)
- [the compound affects xanthine metabolic process] which results in increased abundance of Xanthine, in Ovary (PMID 37581432)

Compound: bisphenol A (MeSH C006780)
